DUX4L26 (Homo sapiens): relations recorded in Comparative Toxicogenomics Database

DUX4L26 is affected by benzo[a]pyrene [PMID 32234424].